Candidate Homo sapiens genes, from OCR of the figure and alias matching: IMPACT, IRS1, MTOR, RHEB, ATG13

Caption: From a physiological point of view, exfoliated epithelial cells resulting from nutritional induction or mild stress are in anoikis by activating a survival mechanism partly using the molecular paths of macroautophagy. Macroautophagy, here referred to as autophagy has been described in amino-acid-free (a) as well as in glucose-free (b) situations. Autophagosome elongation is triggered by lipid modification of LC3 (by phosphatidylethanolamine, PE). The first pathway is linked to growth factors and nutrient-sensing pathways (a), and the second is related to energy-sensing pathway (b). Detachment of extracellular matrix induces both pathways and may activate also the integrated stress response through PERK and eIF2alpha, [] as such the situation of exfoliated cells is complex and needs more biochemical description to delineate stable molecular tags, useful in assay design, from the labile ones. The experimental starvation of primary or cancerous cells in culture consists in exposing cells to eagle minimum essential medium without serum for few hours. Under these conditions, amino-acid-free situations have been described [, ]. Phosphorylation involving Ulk1 in AMPK regulation has been demonstrated []. Survivin has also been involved in the inhibition of the conversion of LC3-I to LC3-II form (i.e., acting as an inhibitor of autophagosome formation—[]) but in cancer cells or stem cells. However, the role of survivin in the turnover of adult cells is still debated [, ]. The expression of survivin has been reported in gastric parietal cells both in adult rat and human []. Gastric exfoliated epithelial cells of preterm infants do express high amount of survivin suggesting a crucial role of this molecule in the survival of these cells [, ]. Glucose starvation occurs at birth [, ]. Along with cytokines and drugs, nutritional factors are now considered to be able to alter the balance between cellular survival and death [].
Paper: Survival of Exfoliated Epithelial Cells: A Delicate Balance between Anoikis and Apoptosis. Kaeffer Bertrand. J Biomed Biotechnol. 2011;2011:534139. PMC3205804, F2
Pathway figure: From a physiological point of view, exfoliated epithelial cells resulting from nutritional induction or mild stress are in anoikis by activating a survival mechanism partly using the molecular paths of macroautophagy
